# ethR regulon

Organism: Mycobacterium tuberculosis H37Rv
Source: CoryneRegNet 7

Activated targets (1):
- ethR (Rv3855), HTH-type transcriptional repressor EthR: site GGAGGTGGTCACC, experimental (Minch et al. 2015), PMID 25581030

Repressed targets (1):
- ethA (Rv3854c), monooxygenase EthA: site TCGGCGACTTCGACACTG, experimental (Minch et al. 2015), PMID 25581030

Regulator gene: Rv3855, HTH-type transcriptional repressor EthR
